Automatic matches of the figure's words to Homo sapiens gene names (unchecked): IGF2BP3, CD44, SLC7A5, EIF4EBP3, AGO2, HNF4A, MAP4K1, NOTCH4, NOTCH1, SLC2A4, SLC44A4, CNBP, PCBP1, GPX1

Caption: The roles of circRNAs involving interaction with RBPs or other proteins in GC. A. The circular RNA hsa_circ_0006156 (circFNDC3B) interacts with IGF2BP3 in GC cells, leading to increased stability of CD44 mRNA, which ultimately promotes the migration and invasion of GC. B. Hsa_circ_0008494 (circARID1A) interacts with IGF2BP3 in GC cells to form an hsa_circ_0008494–IGF2BP3–SLC7A5 ternary complex that enhances the expression of SLC7A5 and ultimately, promotes GC proliferation. C. Hsa_circ_0135889 (circAGO2) interacts with HuR, inhibiting the function of the AGO2–miRNA complex, which leads to the upregulation of downstream target genes and promotes proliferation and metastasis of GC. D. CircSLC4A7 interacts with HSP90 and activates the Notch1 signaling pathway to promote the proliferation and metastasis of GC. E. Hsa_circ_0000711 (circNFATC3) binds to and prevents the degradation of IGF2BP3 to promote the proliferation of GC. F. Hsa_circRNA_102415 interacts with and promotes the degradation of PCBP1, which inhibits GPX1 expression and finally promotes the proliferation and metastasis of GC cells by activating AKT/GSK3β/EMT signaling. G. Hsa_circ_0049027 (circHuR) interacts with the transcription factor CNBP to repress HuR expression, which inhibits the proliferation and metastasis of GC. H. Circ_CEA serves as a “scaffold” facilitating the interaction between CDK and P53, which promotes the phosphorylation of P53 protein and the downregulation of downstream genes. Eventually, the apoptosis of GC cells is inhibited
Paper: Emerging roles of circular RNAs in tumorigenesis, progression, and treatment of gastric cancer. Qiang Ma, et al. J Transl Med. 2024;22(NA). PMC10897999, F1
Pathway figure: Roles of circRNAs involving interaction with RBPs or other proteins in GC
